MNXR193174: reaction in the MetaNetX namespace

Reaction: 5alpha-androst-1-ene-3,17-dione + a reduced two electron carrier = Delta(1)-dihydrotestosterone + Acceptor
Not balanced or not checked.
Compounds:
- 5alpha-androst-1-ene-3,17-dione (MNXM162638; chebi:133930), C19H26O2, charge 0, SMILES C[C@]12C=CC(=O)C[C@@H]1CC[C@@H]1[C@@H]2CC[C@]2(C)C(=O)CC[C@@H]12
- a reduced two electron carrier (MNXM36; metacycM:Donor-H2), H4*, charge 0, SMILES [H][*]([H])([H])[H]
- Delta(1)-dihydrotestosterone (MNXM48972; chebi:59714), C19H28O2, charge 0, SMILES C[C@]12C=CC(=O)C[C@@H]1CC[C@@H]1[C@@H]2CC[C@]2(C)[C@@H](O)CC[C@@H]12
- Acceptor (MNXM8975; keggC:C00028)
EC numbers: 1.1.1

The same reaction in each source database:
- MetaCyc RXN-21496: Delta1-dihydrotestosterone + an oxidized electron carrier => androsta-1-ene-3,17-dione + a reduced two electron carrier
